ZXDC (Homo sapiens): relations recorded in Comparative Toxicogenomics Database
Pathway Commons computed the links between genes from records about chemicals. Many just mean that two genes share a chemical or a treatment in the cited papers.

ZXDC has its expression controlled by INS [PMID 28628672]; NOG [PMID 27188386].
ZXDC has its state changed by AQP7 [PMID 11972053, 32406909]; AQP9 [PMID 11972053, 19341753, 32406909]; AS3MT [PMID 28537708, 32406909]; CTSL [PMID 23968587, 32406909]; GSTO1 [PMID 16930657, 32406909]; PNP [PMID 12928150, 19248796, 32406909]; SLCO1B1 [PMID 16479312, 32406909].
ZXDC is affected by 2,2',4,4'-Tetrabromodiphenyl ether [PMID 19095052]; 2,3,7,8-tetrachlorodibenzodioxine [PMID 29704546]; 3-isobutyl-1-methyl-7H-xanthine [PMID 28628672]; 4,4'-sulfonyldiphenol [PMID 28628672]; CH-223191 [PMID 29704546]; FR900359 [PMID 37730182]; Lactic Acid [PMID 30851411]; N(alpha)-methyl-L-tryptophan [PMID 31054353]; acrolein [PMID 32699268]; all-trans-retinoic acid [PMID 33167477]; alpha-pinene [PMID 32699268]; arsenite(3-) [PMID 32406909]; atrazine [PMID 22378314]; benzo[a]pyrene [PMID 27901495]; bisphenol A [PMID 25181051, 33670352]; bisphenol F [PMID 28628672]; butanal [PMID 26079696]; cyclosporin A [PMID 25562108]; dexamethasone [PMID 28628672]; dorsomorphin [PMID 27188386]; folic acid [PMID 21867686]; formaldehyde [PMID 27664576]; geldanamycin [PMID 26705709]; hydrogen peroxide [PMID 18951874]; indometacin [PMID 28628672].
ZXDC is affected by ozone [PMID 32699268, 35430440]; paracetamol [PMID 21420995, 33387578]; pentanal [PMID 26079696]; sunitinib [PMID 31533062]; theophylline [PMID 18951874]; trichostatin A [PMID 24935251]; urethane [PMID 28818685]; valproic acid [PMID 23179753, 24383497, 25192806, 26272509, 27188386, 28001369 and 1 more]; volatile organic compound [PMID 32699268].
ZXDC is in a complex with G3BP1.